# Srf (serum response factor)

Organism: Mus musculus
Source: PhosphoSitePlus regulatory sites

Modified sites with a known effect (2):
- S99 phosphorylation: RGLKRSLsEMELGVV | process: transcription, induced | PMID 21109534
- K143 sumoylation: TRGRVKIkMEFIDNK | function: protein stabilization; molecular association, regulation; intracellular localization | process: cell motility, induced; cell growth, induced | protein binding: ELK1 (induced) | note: SRF translocation from lysosome to nucleus | PMID 37292911

Protein type: Motility/polarity/chemotaxis; Transcription factor
UniProt: Q9JM73
